The 4-5 TMS Putative Chaperone (4-5PC) Family (TC 9.B.29)

Transporter Classification Database family. Class 9: Incompletely Characterized Transport Systems; subclass 9.B: Putative transport proteins. Superfamily: YIP Superfamily.

The 4-5PC family consists of proteins from Spirochaetes (Leptospira (subfamily 1)) and many potentially distant homologues in other bacteria (subfamilies 2 - 4) as well as archaea (subfamily 5). They have 200 - 270 aas with 4 - 5 TMSs. Some of them are encoded adjacent to genes coding for membrane fusion proteins (MFPs; TC# 8.A.1) and outer menbrane factors (OMFs; TC# 1.B.17) as well as ABC transporters (Yamada et al. 2012). They may be important for assembly of multicomponent transporters such as ABC systems (Yamada et al. 2012). These proteins may be distantly related to members of the ABC superfamily (TC# 3.A.1), as well as members of the golgi Yip1 family (TC# 9.B.135) and the UAB5 family (TC# 9.B.333), but these suggestions have not been confirmed.